Reaction: adenosine 3',5'-bisphosphate + Chondroitin 4-sulfate = 3'-phosphoadenylyl sulfate + Chondroitin
Mass and charge balanced.
Compounds:
- adenosine 3',5'-bisphosphate (MNXM1103458; chebi:58343), C10H11N5O10P2, charge -4, SMILES NC1=NC=NC2=C1N=CN2[C@@H]1O[C@H](COP(=O)([O-])[O-])[C@@H](OP(=O)([O-])[O-])[C@H]1O
- Chondroitin 4-sulfate (MNXM736601; keggC:C00634), C14H21NO14S*2, charge 0, SMILES [*]O[C@@H]1O[C@H](CO)[C@H](OS(=O)(=O)O)[C@H](O[C@@H]2O[C@H](C(=O)O)[C@@H]([*])[C@H](O)[C@H]2O)[C@H]1NC(C)=O
- 3'-phosphoadenylyl sulfate (MNXM1104555; chebi:58339), C10H11N5O13P2S, charge -4, SMILES NC1=NC=NC2=C1N=CN2[C@@H]1O[C@H](COP(=O)([O-])OS(=O)(=O)[O-])[C@@H](OP(=O)([O-])[O-])[C@H]1O
- Chondroitin (MNXM741364; keggC:C00401), C14H21NO11*2, charge 0, SMILES [*]O[C@@H]1O[C@H](CO)[C@H](O)[C@H](O[C@@H]2O[C@H](C(=O)O)[C@@H]([*])[C@H](O)[C@H]2O)[C@H]1NC(C)=O

The same reaction in each source database:
- KEGG: 3'-Phosphoadenylyl sulfate + Chondroitin <=> Adenosine 3',5'-bisphosphate + Chondroitin 4-sulfate

Names: 3'-phosphoadenylylsulfate:chondroitin 4'-sulfotransferase; chondroitin 4-sulfotransferase
EC numbers: 2.8.2.5 (chondroitin 4-sulfotransferase)
Source identifiers: KEGG R02180
MetaNetX MNXR147544
